lincomycin B (cpd24082) in ModelSEED biochemistry

formula C17H33N2O6S, charge 1, mass 392.0; SMILES CC[C@@H]1C[C@@H](C(=O)N[C@@H]([C@H]2O[C@H](SC)[C@H](O)[C@@H](O)[C@H]2O)[C@@H](C)O)[NH+](C)C1; InChIKey DZSDDKNXMARQMJ-AVXYAQEDSA-O

MetaCyc CPD-13899

Formed in:
- H2O [inside] + ATP [inside] + lincomycin B [inside] => ADP [inside] + Phosphate [inside] + H+ [inside] + lincomycin B [outside] (rxn18780, EC 3.6.3.44)